# membrane progestin receptor epsilon
KEGG ortholog K26170
Symbol: PAQR9

[Pathways]
Neuroactive ligand-receptor interaction (map04080)

[Genes in model organisms]
Homo sapiens (human): PAQR9
Mus musculus (house mouse): Paqr9
Rattus norvegicus (rat): Paqr9
Danio rerio (zebrafish): paqr9

[Cross-references]
GO: 0005496
TC: 1.C.113.1

[References]
Tang YT et al. PAQR proteins: a novel membrane receptor family defined by an ancient 7-transmembrane pass motif. J Mol Evol 61:372-80 (2005) PMID:16044242
